EC 2.8.5.1: S-sulfo-L-cysteine synthase (3-phospho-L-serine-dependent) (BRENDA)

Brunner, K.; Steiner, E.M.; Reshma, R.S.; Sriram, D.; Schnell, R.; Schneider, G. Profiling of in vitro activities of urea-based inhibitors against cysteine synthases from Mycobacterium tuberculosis (2017), Bioorg. Med. Chem. Lett., 27, 4582-4587 .
Organisms: Mycobacterium tuberculosis
Natural substrates and products: 3-phospho-L-serine + thiosulfate -> S-sulfo-L-cysteine + phosphate
Cofactors: pyridoxal 5'-phosphate
Inhibitors (-): 2-[[(2,5-dimethoxyphenyl)carbamoyl]amino]benzoic acid; 3-[(3',4'-dichloro[1,1'-biphenyl]-3-sulfonyl)amino]benzoic acid; 3-[[(3,4-dichlorophenyl)carbamoyl]amino]benzoic acid; 3-[[(4-bromophenyl)carbamoyl]amino]benzoic acid; 3-[[(4-chlorophenyl)carbamoyl]amino]benzoic acid; 3-[[(4-methylphenyl)carbamoyl]amino]benzoic acid; 3-[[([1,1'-biphenyl]-3-yl)carbamoyl]amino]benzoic acid; 4-[[(4-bromophenyl)carbamoyl]amino]-2-hydroxybenzoic acid; 4-[[([1,1'-biphenyl]-3-yl)carbamoyl]amino]-2-hydroxybenzoic acid; 5-[[(3,4-dichlorophenyl)carbamoyl]amino]-2-hydroxybenzoic acid; 5-[[([1,1'-biphenyl]-3-yl)carbamoyl]amino]-2-hydroxybenzoic acid; N-(3,4-dichlorophenyl)-N'-[3-(1H-tetrazol-5-yl)phenyl]urea
IC50: 0.0066 mM for 3-[[([1,1'-biphenyl]-3-yl)carbamoyl]amino]benzoic acid (pH and temperature not specified in the publication); 0.0101 mM for 3-[[(3,4-dichlorophenyl)carbamoyl]amino]benzoic acid (pH and temperature not specified in the publication); 0.0103 mM for 5-[[([1,1'-biphenyl]-3-yl)carbamoyl]amino]-2-hydroxybenzoic acid (pH and temperature not specified in the publication); 0.013 mM for 3-[[(4-chlorophenyl)carbamoyl]amino]benzoic acid (pH and temperature not specified in the publication); 0.0269 mM for 4-[[([1,1'-biphenyl]-3-yl)carbamoyl]amino]-2-hydroxybenzoic acid (pH and temperature not specified in the publication); 0.0276 mM for 3-[[(4-bromophenyl)carbamoyl]amino]benzoic acid (pH and temperature not specified in the publication); 0.0299 mM for 5-[[(3,4-dichlorophenyl)carbamoyl]amino]-2-hydroxybenzoic acid (pH and temperature not specified in the publication)
Names used: CysK2

Steiner, E.M.; Boeth, D.; Loessl, P.; Vilaplana, F.; Schnell, R.; Schneider, G. CysK2 from Mycobacterium tuberculosis is an O-phospho-L-serine-dependent S-sulfocysteine synthase (2014), J. Bacteriol., 196, 3410-3420 .
Organisms: Mycobacterium tuberculosis
Natural substrates and products: 3-phospho-L-serine + thiosulfate -> S-sulfo-L-cysteine + phosphate
Substrates and products: 3-phospho-L-serine + sulfide -> ?; 3-phospho-L-serine + thiosulfate -> S-sulfo-L-cysteine + phosphate (highest activity); the enzyme does not utilize thiocarboxylated CysO as a sulfur donor. O-acetyl-L-serine, L-Asp, L-Val, L-Gln, L-Glu, L-Ser, L-Asn, L-Cys, L-Ser, L-Leu, homocysteine, pyruvate, 2-oxoglutarate, 3-phosphoglycerate, succinate, N-acetylcysteine and diaminopimelic acid are not used as substrate
Cofactors: pyridoxal 5'-phosphate
KM: 0.0439 mM for thiosulfate (wild type enzyme, at pH 9.0 and 22°C); 0.2137 mM for thiosulfate (mutant enzyme R243A, at pH 9.0 and 22°C); 0.4851 mM for 3-phospho-L-serine (mutant enzyme R243A, with thiosulfate as cosubstrate, at pH 9.0 and 22°C); 1.0855 mM for 3-phospho-L-serine (wild type enzyme, with thiosulfate as cosubstrate, at pH 9.0 and 22°C)
kcat: 0.457 s-1 for thiosulfate (mutant enzyme R243A, at pH 9.0 and 22°C); 0.457 s-1 for 3-phospho-L-serine (mutant enzyme R243A, with thiosulfate as cosubstrate, at pH 9.0 and 22°C); 0.913 s-1 for thiosulfate (wild type enzyme, at pH 9.0 and 22°C); 0.913 s-1 for 3-phospho-L-serine (wild type enzyme, with thiosulfate as cosubstrate, at pH 9.0 and 22°C)
kcat/KM: 0.000083 mM-1 s-1 for 3-phospho-L-serine (wild type enzyme, with thiosulfate as cosubstrate, at pH 9.0 and 22°C); 0.000093 mM-1 s-1 for 3-phospho-L-serine (mutant enzyme R243A, with thiosulfate as cosubstrate, at pH 9.0 and 22°C); 0.0021 mM-1 s-1 for thiosulfate (mutant enzyme R243A, at pH 9.0 and 22°C); 0.0208 mM-1 s-1 for thiosulfate (wild type enzyme, at pH 9.0 and 22°C)
Variants: R243A (the mutant shows about 10% activity with sulfide compared to the wild type enzyme)
pH optimum: 9
Cloning: expressed in Escherichia coli BL21(DE3) cells
Purification: Ni-NTA column chromatography and Superdex 200 gel filtration
Names used: CysK2; O-phosphoserine S-sulfocysteine synthase